E3 ubiquitin ligase SMURF1/2
KEGG ortholog K04678
Symbol: SMURF
EC: 2.3.2.26

Pathways:
  Ubiquitin mediated proteolysis (map04120)
  Mitophagy - animal (map04137)
  Endocytosis (map04144)
  Hedgehog signaling pathway (map04340)
  Hedgehog signaling pathway - fly (map04341)
  TGF-beta signaling pathway (map04350)
  Adherens junction (map04520)

Functional classification:
  KEGG Orthology (KO) > Brite Hierarchies > Protein families: genetic information processing > Membrane trafficking
  KEGG Orthology (KO) > Brite Hierarchies > Protein families: genetic information processing > Ubiquitin system
  KEGG Orthology (KO) > Brite Hierarchies > Protein families: genetic information processing > Mitochondrial biogenesis
  Enzymes > 2. Transferases > 2.3  Acyltransferases > 2.3.2  Aminoacyltransferases > 2.3.2.26  HECT-type E3 ubiquitin transferase
  Membrane trafficking > Endocytosis > Clathrin-mediated endocytosis > Ubiquitin E3 ligases
  Membrane trafficking > Autophagy > Mitophagy > Other mitophagy associated  proteins
  Ubiquitin system > Ubiquitin ligases (E3) > HECT type E3
  Mitochondrial biogenesis > Mitochondrial quality control factors > Mitophagy factors > Parkin-independent mechanism factors

Genes in model organisms:
  Homo sapiens (human): SMURF1, SMURF2
  Mus musculus (house mouse): Smurf2, Smurf1
  Drosophila melanogaster (fruit fly): Smurf
  Rattus norvegicus (rat): Smurf2, Smurf1
  Danio rerio (zebrafish): smurf1, smurf2

References:
  Nie J et al. Smad ubiquitylation regulatory factor 1/2 (Smurf1/2) promotes p53 degradation by stabilizing the E3 ligase MDM2. J Biol Chem 285:22818-30 (2010) doi:10.1074/jbc.M110.126920
  Lu K et al. Pivotal role of the C2 domain of the Smurf1 ubiquitin ligase in substrate selection. J Biol Chem 286:16861-70 (2011) doi:10.1074/jbc.M110.211979
